Relations between molecules in a Homo sapiens pathway from PathBank.
Pathway Commons derived these pairs by rule from the database's reactions. Any PMIDs belong to those reactions, and may not test the pair.

- ADCY2 changes the state of PRKAR1A, PRKAR1B, PRKAR2A, PRKAR2B [PMID 1677768, 2001286, 2114169, 3104109, 6328915, 7589461 and 23 more].
- GNAS changes the state of PRKAR1A, PRKAR1B [PMID 1677768, 2001286, 2114169, 3104109, 6328915, 7589461 and 26 more]; PRKAR2A, PRKAR2B [PMID 1677768, 2001286, 2114169, 3104109, 6328915, 7589461 and 23 more].
- ADA catalyses a step that precedes the step catalysed by AMPD1, GMPS, NT5C2; GMPR [PMID 6947796, 12381379]; PNP [PMID 114517, 1384322, 2104852, 3029074, 3182793, 6087295 and 7 more].
- Each of ADCY2, GNAS catalyses a step that precedes the step catalysed by PDE4D [PMID 1677768, 2001286, 2114169, 3104109, 6328915, 7589461 and 28 more].
- ADSL catalyses a step that precedes the step catalysed by ADSS1, ADSS2, APRT, PAICS, PRPS1L1; AK1 [PMID 1302001, 2004782, 16973378]; AMPD1 [PMID 1302001, 1400401, 1429593, 2004782, 2345176, 8366112 and 3 more]; ATIC [PMID 1302001, 2004782, 8366112, 8567683, 9378707, 10958654 and 5 more].
- ADSS1 catalyses a step that precedes the step catalysed by ADSL [PMID 1592113, 8366112, 10958654, 15786719, 16973378]; AMPD1, ATIC, GMPR, HPRT1, IMPDH1, NT5C2, PAICS.
- ADSS2 catalyses a step that precedes the step catalysed by ADSL [PMID 1302001, 1592113, 2004782, 2004783, 8366112, 10958654 and 2 more]; AMPD1, ATIC, GMPR, HPRT1, IMPDH1, NT5C2, PAICS.
- AK1 catalyses a step that precedes the step catalysed by GUK1, NME6; NT5C2 [PMID 11133996].
- AMPD1 catalyses a step that precedes the step catalysed by ADA, ADSL, AK1, APRT, GMPR, GMPS, HPRT1, PRPS1L1; ADSS1 [PMID 1429593, 1592113, 9857047, 15786719]; ADSS2 [PMID 1400401, 1429593, 1592113, 2004783, 2345176, 9857047 and 1 more]; ATIC [PMID 1400401, 2345176, 9378707, 11948179, 14966129]; IMPDH1 [PMID 1400401, 1429593, 2345176, 2902093, 7763314, 7903306 and 2 more]; NT5C2 [PMID 1383219, 1400401, 1429593, 2159925, 2345176, 2549385 and 7 more].
- APRT catalyses a step that precedes the step catalysed by ADSL, ATIC, GDA, GMPR, GUK1, HPRT1, PNP, PPAT, PRPS1L1; AK1 [PMID 7056730, 14674717, 15196008]; AMPD1 [PMID 457664, 1400401, 1429593, 2345176, 7056730, 9857047 and 3 more]; NT5C2 [PMID 7056730, 11133996, 14674717, 15196008].
- ATIC catalyses a step that precedes the step catalysed by ADSL, AMPD1, APRT, GART, HPRT1; ADSS1 [PMID 1592113, 8567683, 11096114, 11948179, 15786719, 18388293]; ADSS2 [PMID 1592113, 2004783, 8567683, 9378707, 11096114, 11948179 and 3 more]; GMPR [PMID 11948179]; IMPDH1 [PMID 2902093, 7763314, 7903306, 8567683, 9378707, 11096114 and 4 more]; NT5C2 [PMID 1383219, 2159925, 2549385, 2848805, 8567683, 9378707 and 9 more].
- ENTPD8 catalyses a step that precedes the step catalysed by ADSS1, ADSS2, AMPD1, ATIC, GMPR, HPRT1, IMPDH1, NT5C2.
- GART catalyses a step that precedes the step catalysed by ATIC; PFAS [PMID 2147474, 8110788, 11381136, 12450384, 18388293].
- GDA catalyses a step that precedes the step catalysed by ADA, AMPD1, GMPS, HPRT1; GMPR [PMID 2372926, 3966794, 10075721, 20023034]; PNP [PMID 6087295, 9305963, 10075721].
- GMPR catalyses a step that precedes the step catalysed by ADA, AMPD1, APRT, GMPS, HPRT1; ADSS1 [PMID 218932, 1592113, 12009299, 15786719, 16359702]; ADSS2 [PMID 218932, 1592113, 8188226, 12009299, 15786719, 16359702]; ATIC [PMID 8188226, 9378707, 11948179, 12009299, 14966129]; GUK1 [PMID 8663313]; IMPDH1 [PMID 218932, 7903306, 8188226, 12009299, 16359702, 16464785]; NT5C2 [PMID 218932, 1383219, 2159925, 2549385, 2848805, 8188226 and 7 more].
- GMPS catalyses a step that precedes the step catalysed by ADSL, APRT, HPRT1, PPAT, PRPS1L1; AK1 [PMID 8089153]; AMPD1 [PMID 1400401, 1429593, 2345176, 7706277, 8089153, 9857047 and 1 more]; GMPR [PMID 218932, 7706277, 8089153, 8188226, 12009299, 16359702]; GUK1 [PMID 197968, 211390, 8089153, 8663313, 17277075, 23816837]; NT5C2 [PMID 8089153, 8450671, 10766785, 11133996].
- Each of GUCY1A2, GUCY1B1 catalyses a step that precedes the step catalysed by PDE10A [PMID 1352257, 1356371, 7601467, 7761400, 7777544, 7954658 and 31 more].
- GUK1 catalyses a step that precedes the step catalysed by APRT, HPRT1; GMPR [PMID 8188226, 12009299]; NME6 [PMID 8663313]; NT5C2 [PMID 8450671, 10899995].
- HPRT1 catalyses a step that precedes the step catalysed by ADSS1 [PMID 6093778, 9132023, 15786719]; ADSS2 [PMID 1592113, 2004783, 3008106, 6093778, 6853490, 9132023]; AMPD1, APRT, GDA, GMPS, PNP, PPAT, PRPS1L1; ATIC [PMID 3008106, 6853490, 9378707, 11948179, 14966129]; GMPR [PMID 3008106, 6093778, 6853490, 8188226, 9132023, 12009299]; GUK1 [PMID 3008106, 6853490, 8663313, 9132023]; IMPDH1 [PMID 942489, 2902093, 3008106, 5767308, 6093778, 6853490 and 3 more]; NT5C2 [PMID 3008106, 6093778, 6853490, 8450671, 9132023, 10766785 and 1 more].
- IMPDH1 catalyses a step that precedes the step catalysed by GMPS [PMID 942489, 2902093, 7706277, 7763314, 7903306, 8089153 and 2 more]; HPRT1; NT5C2 [PMID 2848805, 2902093, 7763314, 15699053, 16464785].
- ITPA catalyses a step that precedes the step catalysed by ADSS1, ADSS2 [PMID 1592113, 11278832, 15786719, 20081199]; AMPD1, APRT, GMPR, GUK1, HPRT1; ATIC [PMID 9378707, 11278832, 11948179, 14966129]; IMPDH1 [PMID 7903306, 11278832, 16464785, 20081199]; NT5C2 [PMID 1383219, 2159925, 2549385, 2848805, 11133996, 11278832 and 8 more].
- NME6 catalyses a step that precedes the step catalysed by ADCY2, AK1, GNAS, GUK1, PRPS1L1; ENTPD8 [PMID 31912, 237878, 1968061, 3511062, 4380255, 8981046 and 3 more]; GUCY1A2, GUCY1B1 [PMID 1352257, 7601467, 7761400, 7777544, 7954658, 8838319 and 8 more]; ITPA [PMID 7050910, 10727395, 11278832].
- NT5C2 catalyses a step that precedes the step catalysed by ADA [PMID 280136, 2159925, 6947796, 8450671, 11133996, 12381379 and 2 more]; AK1, GUK1; PNP [PMID 114517, 2159925, 2737800, 2848805, 6087295, 8450671 and 8 more].
- NUDT2 catalyses a step that precedes the step catalysed by APRT, GMPR, HPRT1; GUK1 [PMID 8663313]; NT5C2 [PMID 7767787, 9479504, 10766785, 11133996].
- NUDT5 catalyses a step that precedes the step catalysed by ADSL, APRT; AK1 [PMID 10567213, 10722730, 12717453]; AMPD1 [PMID 1400401, 1429593, 2345176, 9857047, 10567213, 10722730 and 5 more]; PRPS1L1 [PMID 4328836, 17052728, 18462755, 21389046, 25692488, 27257257].
- PAICS catalyses a step that precedes the step catalysed by ADSL [PMID 1302001, 2004782, 2183217, 2253271, 8366112, 10958654 and 3 more]; ADSS1; ADSS2 [PMID 1592113].
- PDE10A catalyses a step that precedes the step catalysed by APRT, HPRT1; GMPR [PMID 218932, 8188226, 8557689, 8786098, 8884271, 9210593 and 16 more]; GUK1 [PMID 8663313, 8786098, 8884271, 9210593, 9419816, 9624146 and 11 more]; NT5C2 [PMID 8450671, 8786098, 8884271, 9210593, 9419816, 9624146 and 21 more].
- PDE4D catalyses a step that precedes the step catalysed by ADSL, APRT, PRPS1L1; AK1 [PMID 8884271, 9210593, 9419816, 10725373, 10872825, 10906126 and 13 more]; AMPD1 [PMID 1400401, 1429593, 2345176, 8562305, 8884271, 9102399 and 26 more].
- PFAS catalyses a step that precedes the step catalysed by PPAT.
- PNP catalyses a step that precedes the step catalysed by ADA [PMID 6087295, 9305963, 12381379, 15016824]; APRT [PMID 6087295, 9305963, 14674717, 15196008]; GDA [PMID 114517, 2104852, 2372926, 3029074, 3966794, 6087295 and 5 more]; HPRT1 [PMID 114517, 3008106, 6087295, 6093778, 6853490, 9132023 and 3 more]; NT5C2.
- PPAT catalyses a step that precedes the step catalysed by APRT, GMPS, HPRT1, PFAS, PRPS1L1; GART [PMID 762062, 2147474, 2183217, 4348202, 4726295, 8106516 and 3 more].
- PRPS1L1 catalyses a step that precedes the step catalysed by ADCY2, ADSL, AK1, GNAS; AMPD1 [PMID 1429593, 4328836, 9857047]; APRT [PMID 457664, 865583, 1746557, 3343350, 4328836, 7056730 and 3 more]; HPRT1 [PMID 1282899, 2738157, 4328836, 5767308, 6093778, 6300847 and 3 more]; PPAT [PMID 762062, 4328836, 4348202, 4726295, 8106516, 8380692 and 1 more].
- 5'-Phosphoribosyl-N-formylglycinamide is consumed under control of PFAS.
- water is consumed under control of ATAD1, ENTPD8; ENTPD5 [PMID 8955160, 9676430]; ITPA [PMID 10727395].
- ATP is consumed under control of ADCY2 [PMID 7814360, 12834807, 14734786]; ATAD1, GNAS, NME6, PRPS1L1.
- Each of glycine, N(1)-(5-phospho-D-ribosyl)glycinamide, 2-formamido-N(1)-(5-phospho-D-ribosyl)acetamidine is consumed under control of GART.
- 10-formyltetrahydrofolic acid is consumed under control of ATIC, GART.
- 5'-xanthylic acid is consumed under control of GMPS, HPRT1, NT5C2.
- P(1),P(4)-bis(5'-guanosyl) tetraphosphate is consumed under control of NUDT2 [PMID 7487923, 15596429].
- N(6)-(1,2-dicarboxyethyl)-AMP is consumed under control of ADSL, ADSS1, ADSS2.
- GTP is consumed under control of ENTPD8, GUCY1A2, ITPA, NME6; GUCY1B1 [PMID 22171090].
- L-glutamic acid is consumed under control of PPAT.
- adenosine 5'-monophosphate is consumed under control of ADSL, AK1, APRT, ENTPD5, PRPS1L1; AMPD1 [PMID 1400401, 2345176].
- ITP is consumed under control of ENTPD8, ITPA, NME6.
- ammonia is consumed under control of ADA, AMPD1, GMPR, GMPS.
- dADP is consumed under control of AK1, ENTPD5, NME6, RRM1, RRM2.
- 2'-deoxyguanosine 5'-monophosphate is consumed under control of DGUOK, GUK1, NT5C2.
- guanine is consumed under control of APRT; GDA [PMID 2372926, 3966794, 10075721, 19470646]; HPRT1 [PMID 1282899, 2738157, 3008106, 6300847, 6853490, 9132023 and 2 more]; PNP [PMID 6087295, 9305963].
- dATP is consumed under control of NME6.
- Each of alpha-D-ribose 1-phosphate, 2-deoxy-D-ribofuranose 1-phosphate is consumed under control of PNP.
- adenosine is consumed under control of ADA [PMID 2166947, 2783588, 3182793, 6947796, 12381379, 15016824 and 2 more]; PNP [PMID 6087295, 9305963].
- adenine is consumed under control of APRT [PMID 457664, 865583, 1746557, 3343350, 7056730, 7915931 and 4 more]; PNP [PMID 6087295, 9305963].
- guanosine is consumed under control of PNP [PMID 114517, 1384322, 2104852, 3029074, 6087295, 6771276 and 1 more].
- ADP is consumed under control of ENTPD5 [PMID 8955160, 9676430]; GUK1, NME6.
- ADP-D-ribose is consumed under control of NUDT5.
- L-aspartic acid is consumed under control of ADSS1, ADSS2, PAICS.
- 5-O-phosphono-alpha-D-ribofuranosyl diphosphate is consumed under control of APRT, HPRT1, PPAT, PRPS1L1.
- 2'-deoxyguanosine is consumed under control of DGUOK [PMID 2845866, 6295492, 8692979, 11427893]; NT5C2; PNP [PMID 1384322, 2104852, 3029074, 6087295, 6771276, 9305963 and 1 more].
- IMP is consumed under control of ADSS1, ADSS2, AMPD1, ATIC, GMPR, HPRT1, IMPDH1, NT5C2.
- 2'-deoxyadenosine is consumed under control of ADA [PMID 2166947, 2783588, 3182793, 6947796, 12381379, 15016824]; NT5C2; PNP [PMID 6087295, 9305963].
- guanosine 5'-monophosphate is consumed under control of APRT, GMPR, GUK1, HPRT1, NT5C2.
- hypoxanthine is consumed under control of HPRT1 [PMID 1282899, 2738157, 3008106, 6093778, 6300847, 6853490 and 3 more]; PNP [PMID 6087295, 9305963, 14706628]; XDH [PMID 2610112, 7929072, 8670112, 17301077, 18538891, 18538892 and 1 more].
- 3',5'-cyclic AMP is consumed under control of PDE4D.
- GDP is consumed under control of ENTPD5, GUK1, NME6.
- inosine is consumed under control of PNP [PMID 114517, 1384322, 2104852, 3029074, 6087295, 6771276 and 2 more].
- 9H-xanthine is consumed under control of HPRT1; PNP [PMID 6087295, 9305963]; XDH [PMID 6094556, 8670112, 12637268, 17301077, 23203137].
- 2'-deoxyadenosine 5'-monophosphate is consumed under control of AK1, NT5C2.
- IDP is consumed under control of ENTPD8, NME6.
- fumaric acid is consumed under control of ADSL.
- L-glutamine is consumed under control of PFAS; PPAT [PMID 8106516, 8380692, 9108165].
- xanthosine is consumed under control of PNP [PMID 6087295, 9305963, 12180982].
- SAICAR is consumed under control of ADSL, PAICS.
- phosphate(3-) is consumed under control of ENTPD5.
- Each of 5-formamido-1-(5-phospho-D-ribosyl)imidazole-4-carboxamide, 5,6,7,8-tetrahydrofolic acid is consumed under control of ATIC.
- AICA ribonucleotide is consumed under control of ADSL, APRT, ATIC.
- 5-aminoimidazole-4-carboxamide is consumed under control of APRT.
- 2',3'-cyclic GMP is consumed under control of PDE10A.
- Each of 5-amino-1-(5-phospho-D-ribosyl)imidazole-4-carboxylic acid, 5-amino-1-(5-phospho-D-ribosyl)imidazole is consumed under control of PAICS.
- dGDP is consumed under control of GUK1, NME6, RRM1, RRM2.
- 2'-deoxyinosine is consumed under control of ADA; PNP [PMID 1384322, 2104852, 3029074, 6087295, 6771276, 9305963 and 2 more].
- 5-phospho-beta-D-ribosylamine is consumed under control of GART, PPAT.
- D-ribofuranose 5-phosphate is consumed under control of PRPS1L1.
- 5'-Phosphoribosyl-N-formylglycinamide is used to produce 2-formamido-N(1)-(5-phospho-D-ribosyl)acetamidine, L-glutamic acid.
- water is used to produce adenosine 5'-monophosphate [PMID 8955160, 9676430]; ADP, GDP, guanosine 5'-monophosphate, phosphate(3-), phosphoric acid.
- ATP is used to produce 5-O-phosphono-alpha-D-ribofuranosyl diphosphate, ADP, GTP, adenosine 5'-monophosphate, diphosphate(4-), phosphoric acid; 3',5'-cyclic AMP [PMID 6285339, 7814360, 12724328, 12834807, 14734786, 15521361].
- glycine is used to produce N(1)-(5-phospho-D-ribosyl)glycinamide.
- 10-formyltetrahydrofolic acid is used to produce 5'-Phosphoribosyl-N-formylglycinamide, 5,6,7,8-tetrahydrofolic acid, 5-formamido-1-(5-phospho-D-ribosyl)imidazole-4-carboxamide.
- 5'-xanthylic acid is used to produce 5-O-phosphono-alpha-D-ribofuranosyl diphosphate, 9H-xanthine, adenosine 5'-monophosphate, guanosine 5'-monophosphate, xanthosine.
- Each of P(1),P(4)-bis(5'-guanosyl) tetraphosphate, 2',3'-cyclic GMP is used to produce guanosine 5'-monophosphate.
- N(6)-(1,2-dicarboxyethyl)-AMP is used to produce IMP, L-aspartic acid, adenosine 5'-monophosphate, fumaric acid.
- GTP is used to produce 2',3'-cyclic GMP, ATP, guanosine 5'-monophosphate, phosphate(3-); GDP [PMID 8774883, 11604548, 15780592, 17097148, 17604717, 18466115 and 2 more].
- L-glutamic acid is used to produce 5-O-phosphono-alpha-D-ribofuranosyl diphosphate, L-glutamine.
- adenosine 5'-monophosphate is used to produce 5-O-phosphono-alpha-D-ribofuranosyl diphosphate, ATP, D-ribofuranose 5-phosphate, IMP, N(6)-(1,2-dicarboxyethyl)-AMP, ammonia, water; adenine [PMID 692402, 6778226]; ADP [PMID 195572, 8843353, 9434148, 11485571].
- ITP is used to produce ATP, IDP, IMP.
- ammonia is used to produce 2'-deoxyadenosine, adenosine 5'-monophosphate, guanosine 5'-monophosphate.
- dADP is used to produce 2'-deoxyadenosine 5'-monophosphate, ATP, dATP.
- 2'-deoxyguanosine 5'-monophosphate is used to produce 2'-deoxyguanosine, ATP, dGDP.
- guanine is used to produce ammonia, guanosine 5'-monophosphate; 2'-deoxyguanosine, guanosine [PMID 2104852, 3029074, 6087295, 6771276, 9305963]; 9H-xanthine [PMID 10075721, 19470646].
- dATP is used to produce ATP, dADP.
- alpha-D-ribose 1-phosphate is used to produce adenosine, guanosine, inosine, xanthosine.
- adenosine is used to produce ammonia [PMID 15926889, 20147294]; alpha-D-ribose 1-phosphate; adenine [PMID 6087295, 9305963]; inosine [PMID 3182793, 12381379, 15016824, 15926889, 20147294].
- adenine is used to produce adenosine 5'-monophosphate [PMID 692402, 6778226, 14674717, 15196008]; 2'-deoxyadenosine, adenosine [PMID 6087295, 9305963].
- guanosine is used to produce guanine [PMID 2104852, 3029074, 6087295, 6771276, 9305963]; alpha-D-ribose 1-phosphate.
- ADP is used to produce ATP, guanosine 5'-monophosphate; adenosine 5'-monophosphate [PMID 195572, 8843353, 8955160, 9434148, 9676430, 11278936 and 1 more].
- ADP-D-ribose is used to produce D-ribofuranose 5-phosphate, adenosine 5'-monophosphate.
- Each of L-aspartic acid, fumaric acid is used to produce N(6)-(1,2-dicarboxyethyl)-AMP, SAICAR.
- 5-O-phosphono-alpha-D-ribofuranosyl diphosphate is used to produce 5'-xanthylic acid, 5-phospho-beta-D-ribosylamine, AICA ribonucleotide, ATP, D-ribofuranose 5-phosphate, IMP, L-glutamic acid, adenosine 5'-monophosphate, guanosine 5'-monophosphate.
- 2'-deoxyguanosine is used to produce 2'-deoxyguanosine 5'-monophosphate, 2-deoxy-D-ribofuranose 1-phosphate; guanine [PMID 2104852, 3029074, 6087295, 6771276, 9305963].
- IMP is used to produce 5'-xanthylic acid, 5-O-phosphono-alpha-D-ribofuranosyl diphosphate, 5-formamido-1-(5-phospho-D-ribosyl)imidazole-4-carboxamide, N(6)-(1,2-dicarboxyethyl)-AMP, adenosine 5'-monophosphate, guanosine 5'-monophosphate, hypoxanthine, inosine.
- 2'-deoxyadenosine is used to produce 2'-deoxyadenosine 5'-monophosphate, 2-deoxy-D-ribofuranose 1-phosphate, ammonia; adenine [PMID 6087295, 9305963]; 2'-deoxyinosine [PMID 3182793, 12381379, 15016824].
- guanosine 5'-monophosphate is used to produce 5-O-phosphono-alpha-D-ribofuranosyl diphosphate, ADP, GDP, IMP, ammonia, guanine, guanosine.
- hypoxanthine is used to produce hydrogen peroxide [PMID 1643670, 3010873, 8343533, 8670112, 11993848, 17301077 and 3 more]; IMP; 2'-deoxyinosine, inosine [PMID 2104852, 3029074, 6087295, 6771276, 9305963, 14706628]; 9H-xanthine [PMID 1643670, 2713424, 3010873, 8248161, 8343533, 8670112 and 5 more].
- 3',5'-cyclic AMP is used to produce adenosine 5'-monophosphate.
- GDP is used to produce ADP, ATP, guanosine 5'-monophosphate; GTP [PMID 9853756, 11752597, 17084085].
- inosine is used to produce alpha-D-ribose 1-phosphate; hypoxanthine [PMID 2104852, 3029074, 6087295, 6771276, 9305963, 14706628].
- 9H-xanthine is used to produce 5'-xanthylic acid; 7,9-dihydro-1H-purine-2,6,8(3H)-trione [PMID 1643670, 8343533, 8670112, 11246119, 12632927, 12637268 and 5 more]; xanthosine [PMID 6087295, 9305963].
- 2'-deoxyadenosine 5'-monophosphate is used to produce 2'-deoxyadenosine, dADP.
- IDP is used to produce IMP, ITP.
- L-glutamine is used to produce 2-formamido-N(1)-(5-phospho-D-ribosyl)acetamidine, 5-phospho-beta-D-ribosylamine, L-glutamic acid.
- xanthosine is used to produce alpha-D-ribose 1-phosphate; 9H-xanthine [PMID 6087295, 9305963].
- SAICAR is used to produce 5-amino-1-(5-phospho-D-ribosyl)imidazole-4-carboxylic acid, AICA ribonucleotide, ATP, L-aspartic acid, fumaric acid.
- N(1)-(5-phospho-D-ribosyl)glycinamide is used to produce 5'-Phosphoribosyl-N-formylglycinamide, 5,6,7,8-tetrahydrofolic acid.
- phosphate(3-) is used to produce dATP.
- 5-formamido-1-(5-phospho-D-ribosyl)imidazole-4-carboxamide is used to produce 10-formyltetrahydrofolic acid, AICA ribonucleotide, IMP.
- AICA ribonucleotide is used to produce 5,6,7,8-tetrahydrofolic acid, 5-O-phosphono-alpha-D-ribofuranosyl diphosphate, 5-aminoimidazole-4-carboxamide, 5-formamido-1-(5-phospho-D-ribosyl)imidazole-4-carboxamide, SAICAR.
- 2-formamido-N(1)-(5-phospho-D-ribosyl)acetamidine is used to produce 5-amino-1-(5-phospho-D-ribosyl)imidazole.
- 5-aminoimidazole-4-carboxamide is used to produce AICA ribonucleotide.
- 5,6,7,8-tetrahydrofolic acid is used to produce 10-formyltetrahydrofolic acid, AICA ribonucleotide.
- 5-amino-1-(5-phospho-D-ribosyl)imidazole-4-carboxylic acid is used to produce 5-amino-1-(5-phospho-D-ribosyl)imidazole, SAICAR.
- 2-deoxy-D-ribofuranose 1-phosphate is used to produce 2'-deoxyadenosine, 2'-deoxyguanosine, 2'-deoxyinosine.
- 5-amino-1-(5-phospho-D-ribosyl)imidazole is used to produce 5-amino-1-(5-phospho-D-ribosyl)imidazole-4-carboxylic acid.
- dGDP is used to produce 2'-deoxyguanosine 5'-monophosphate, ATP, dGTP.
- 2'-deoxyinosine is used to produce 2'-deoxyadenosine, 2-deoxy-D-ribofuranose 1-phosphate; hypoxanthine [PMID 2104852, 3029074, 6087295, 6771276, 9305963, 14706628].
- 5-phospho-beta-D-ribosylamine is used to produce 5-O-phosphono-alpha-D-ribofuranosyl diphosphate, L-glutamine, N(1)-(5-phospho-D-ribosyl)glycinamide.
- D-ribofuranose 5-phosphate is used to produce 5-O-phosphono-alpha-D-ribofuranosyl diphosphate, adenosine 5'-monophosphate.
- ADA controls production of 2'-deoxyadenosine, ammonia; inosine [PMID 3182793, 6947796, 12381379, 15016824, 16221767]; 2'-deoxyinosine [PMID 3182793, 6947796, 12381379, 15016824].
- ADCY2 controls production of 3',5'-cyclic AMP [PMID 7814360, 12834807, 14734786]; diphosphate(4-).
- ADSL controls production of AICA ribonucleotide, N(6)-(1,2-dicarboxyethyl)-AMP, SAICAR, fumaric acid; adenosine 5'-monophosphate [PMID 1302001, 2004782].
- Each of ADSS1, ADSS2 controls production of IMP, L-aspartic acid, N(6)-(1,2-dicarboxyethyl)-AMP.
- AK1 controls production of 2'-deoxyadenosine 5'-monophosphate, ADP, dADP.
- AMPD1 controls production of IMP, adenosine 5'-monophosphate, ammonia.
- APRT controls production of adenosine 5'-monophosphate [PMID 14674717, 15196008]; 5-O-phosphono-alpha-D-ribofuranosyl diphosphate, 5-aminoimidazole-4-carboxamide, AICA ribonucleotide, adenine, guanine, guanosine 5'-monophosphate.
- ATAD1 controls production of ADP, phosphoric acid.
- ATIC controls production of 10-formyltetrahydrofolic acid, 5,6,7,8-tetrahydrofolic acid, 5-formamido-1-(5-phospho-D-ribosyl)imidazole-4-carboxamide, AICA ribonucleotide, IMP.
- DGUOK controls production of 2'-deoxyguanosine, 2'-deoxyguanosine 5'-monophosphate.
- ENTPD5 controls production of ADP, dATP, guanosine 5'-monophosphate, water; adenosine 5'-monophosphate [PMID 8955160, 9676430].
- ENTPD8 controls production of GDP, IDP, IMP, phosphate(3-).
- GART controls production of 5'-Phosphoribosyl-N-formylglycinamide, 5,6,7,8-tetrahydrofolic acid, 5-amino-1-(5-phospho-D-ribosyl)imidazole, N(1)-(5-phospho-D-ribosyl)glycinamide.
- GDA controls production of ammonia; 9H-xanthine [PMID 2372926, 3966794, 10075721, 19470646].
- GMPR controls production of IMP, ammonia, guanosine 5'-monophosphate.
- GMPS controls production of adenosine 5'-monophosphate [PMID 4073493]; guanosine 5'-monophosphate.
- GNAS controls production of 3',5'-cyclic AMP [PMID 11895442, 12724320, 15598656]; diphosphate(4-).
- Each of GUCY1A2, GUCY1B1 controls production of 2',3'-cyclic GMP.
- GUK1 controls production of 2'-deoxyguanosine 5'-monophosphate, ADP, GDP, dGDP, guanosine 5'-monophosphate.
- HPRT1 controls production of 5'-xanthylic acid, 5-O-phosphono-alpha-D-ribofuranosyl diphosphate, 9H-xanthine, IMP, guanine, guanosine 5'-monophosphate, hypoxanthine.
- IMPDH1 controls production of 5'-xanthylic acid.
- ITPA controls production of IMP, guanosine 5'-monophosphate.
- NME6 controls production of ADP, ATP, GDP, GTP, IDP, ITP, dADP, dATP, dGTP.
- NT5C2 controls production of 2'-deoxyadenosine 5'-monophosphate, 2'-deoxyguanosine 5'-monophosphate; guanosine [PMID 2157703, 2848805, 8450671, 10681516, 10766785, 11083867 and 2 more]; 2'-deoxyguanosine [PMID 2157703, 2848805, 10681516, 10766785, 10899995, 11083867 and 2 more]; 2'-deoxyadenosine [PMID 8450671]; inosine [PMID 1383219, 2157703, 2159925, 2549385, 2848805, 10681516 and 7 more]; xanthosine [PMID 2848805, 15699053].
- Each of NUDT2, PDE10A controls production of guanosine 5'-monophosphate.
- NUDT5 controls production of adenosine 5'-monophosphate [PMID 10567213, 10722730, 12717453]; D-ribofuranose 5-phosphate.
- PAICS controls production of 5-amino-1-(5-phospho-D-ribosyl)imidazole, 5-amino-1-(5-phospho-D-ribosyl)imidazole-4-carboxylic acid, L-aspartic acid, SAICAR.
- PDE4D controls production of adenosine 5'-monophosphate [PMID 8884271, 9210593, 9419816, 10725373, 10872825, 10906126 and 13 more].
- PFAS controls production of 2-formamido-N(1)-(5-phospho-D-ribosyl)acetamidine, L-glutamic acid.
- PNP controls production of guanine [PMID 114517, 2104852, 3029074, 6087295, 6771276, 9305963 and 1 more]; 2-deoxy-D-ribofuranose 1-phosphate, alpha-D-ribose 1-phosphate; 2'-deoxyadenosine, 2'-deoxyguanosine, adenine, adenosine, guanosine, xanthosine [PMID 6087295, 9305963]; hypoxanthine [PMID 114517, 2104852, 3029074, 6087295, 6771276, 9305963 and 2 more]; 2'-deoxyinosine, inosine [PMID 6087295, 9305963, 14706628]; 9H-xanthine [PMID 6087295, 9305963, 12180982].
- PPAT controls production of 5-O-phosphono-alpha-D-ribofuranosyl diphosphate, 5-phospho-beta-D-ribosylamine, L-glutamic acid, L-glutamine.
- PRPS1L1 controls production of 5-O-phosphono-alpha-D-ribofuranosyl diphosphate, ATP, D-ribofuranose 5-phosphate, adenosine 5'-monophosphate.
- Each of RRM1, RRM2 controls production of dADP, dGDP.
- XDH controls production of hydrogen peroxide [PMID 6094556, 8670112, 12637268, 17301077, 18538891, 18538892 and 1 more]; 9H-xanthine [PMID 2610112, 8670112, 17301077, 18538891, 18538892, 23203137]; 7,9-dihydro-1H-purine-2,6,8(3H)-trione [PMID 6094556, 8670112, 9091892, 12637268, 17301077, 19158351 and 2 more].
- 5'-Phosphoribosyl-N-formylglycinamide reacts with L-glutamine.
- water reacts with ADP, ATP, GDP, GTP.
- ATP reacts with D-ribofuranose 5-phosphate, GDP.
- glycine reacts with 5-phospho-beta-D-ribosylamine.
- 10-formyltetrahydrofolic acid reacts with AICA ribonucleotide, N(1)-(5-phospho-D-ribosyl)glycinamide.
- 5'-xanthylic acid reacts with ammonia, diphosphate(4-).
- Each of N(6)-(1,2-dicarboxyethyl)-AMP, adenosine, guanosine, 2'-deoxyguanosine, inosine, xanthosine reacts with phosphate(3-).
- Each of GTP, ITP, 2'-deoxyguanosine 5'-monophosphate, dATP reacts with ADP.
- L-glutamic acid reacts with 5-phospho-beta-D-ribosylamine, diphosphate(4-).
- adenosine 5'-monophosphate reacts with 5-O-phosphono-alpha-D-ribofuranosyl diphosphate, diphosphate(4-), fumaric acid, phosphoric acid.
- ammonia reacts with 2'-deoxyinosine, IMP.
- dADP reacts with ADP, phosphate(3-).
- guanine reacts with 2-deoxy-D-ribofuranose 1-phosphate, 5-O-phosphono-alpha-D-ribofuranosyl diphosphate, alpha-D-ribose 1-phosphate.
- alpha-D-ribose 1-phosphate reacts with 9H-xanthine, adenine, hypoxanthine.
- carbon dioxide reacts with 5-amino-1-(5-phospho-D-ribosyl)imidazole.
- adenine reacts with 2-deoxy-D-ribofuranose 1-phosphate, 5-O-phosphono-alpha-D-ribofuranosyl diphosphate.
- ADP reacts with GDP, SAICAR, dGDP.
- L-aspartic acid reacts with 5-amino-1-(5-phospho-D-ribosyl)imidazole-4-carboxylic acid, IMP.
- 5-O-phosphono-alpha-D-ribofuranosyl diphosphate reacts with 5-aminoimidazole-4-carboxamide, 9H-xanthine, L-glutamine, hypoxanthine.
- Each of IMP, guanosine 5'-monophosphate reacts with diphosphate(4-).
- 2'-deoxyadenosine reacts with phosphate(3-), phosphoric acid.
- hypoxanthine reacts with 2-deoxy-D-ribofuranose 1-phosphate.
- fumaric acid reacts with AICA ribonucleotide.
- SAICAR reacts with phosphoric acid.
- diphosphate(4-) reacts with 5-phospho-beta-D-ribosylamine, AICA ribonucleotide.
- phosphate(3-) reacts with 2'-deoxyinosine.
- 5-formamido-1-(5-phospho-D-ribosyl)imidazole-4-carboxamide reacts with 5,6,7,8-tetrahydrofolic acid.
- Found in complexes with one another: GUCY1A2, GUCY1B1 [PMID 1683630, 2466984, 14681455, 23505436].
- Found in complexes with one another: RRM1, RRM2 [PMID 14681455, 18997010, 24600515].

Genes (42): ADA, ADCY2, ADSL, ADSS1, ADSS2, AK1, AMPD1, APRT, ATAD1, ATIC, DGUOK, ENTPD5, ENTPD8, GART, GDA, GMPR, GMPS, GNAS, GUCY1A2, GUCY1B1, GUK1, HPRT1, IMPDH1, ITPA, NME6, NT5C2, NUDT2, NUDT5, PAICS, PDE10A, PDE4D, PFAS, PNP, PPAT, PRKAR1A, PRKAR1B, PRKAR2A, PRKAR2B, PRPS1L1, RRM1, RRM2, XDH
Small molecules (61): 10-formyltetrahydrofolic acid; 2',3'-cyclic GMP; 2'-deoxyadenosine; 2'-deoxyadenosine 5'-monophosphate; 2'-deoxyguanosine; 2'-deoxyguanosine 5'-monophosphate; 2'-deoxyinosine; 2-deoxy-D-ribofuranose 1-phosphate; 2-formamido-N(1)-(5-phospho-D-ribosyl)acetamidine; 3',5'-cyclic AMP; 5'-Phosphoribosyl-N-formylglycinamide; 5'-xanthylic acid; 5,6,7,8-tetrahydrofolic acid; 5-O-phosphono-alpha-D-ribofuranosyl diphosphate; 5-amino-1-(5-phospho-D-ribosyl)imidazole; 5-amino-1-(5-phospho-D-ribosyl)imidazole-4-carboxylic acid; 5-aminoimidazole-4-carboxamide; 5-formamido-1-(5-phospho-D-ribosyl)imidazole-4-carboxamide; 5-phospho-beta-D-ribosylamine; 7,9-dihydro-1H-purine-2,6,8(3H)-trione; 9H-xanthine; ADP; ADP-D-ribose; AICA ribonucleotide; ATP; D-ribofuranose 5-phosphate; GDP; GTP; IDP; IMP; ITP; L-aspartic acid; L-glutamic acid; L-glutamine; N(1)-(5-phospho-D-ribosyl)glycinamide; N(6)-(1,2-dicarboxyethyl)-AMP; P(1),P(4)-bis(5'-guanosyl) tetraphosphate; SAICAR; adenine; adenosine; adenosine 5'-monophosphate; alpha-D-ribose 1-phosphate; ammonia; carbon dioxide; dADP; dATP; dGDP; dGTP; diphosphate(4-); fumaric acid; glycine; guanine; guanosine; guanosine 5'-monophosphate; hydrogen peroxide; hypoxanthine; inosine; phosphate(3-); phosphoric acid; water; xanthosine

Pathway: Mitochondrial DNA Depletion Syndrome-3